AMP biosynthesis via salvage pathway in Corynebacterium urealyticum (strain ATCC 43042 / DSM 7109)

Class: Purine metabolism

Sub-pathway: AMP from ADP
Step 1 of 1: Adenylate kinase, gene adk (cu0355), UniProt B1VEX6, EC 2.7.4.3
  AMP + ATP = 2 ADP [RHEA:12973]
  Location: Cytoplasm
  Evidence for the pathway: by sequence model
